SEED subsystem: Inorganic Sulfur Assimilation

Functional roles, each with the reactions it catalyses.

3'(2'),5'-bisphosphate nucleotidase (EC 3.1.3.7)
  H2O + Adenosine 3-5-bisphosphate <=> Phosphate + AMP (rxn00137)
Adenylylsulfate kinase (EC 2.7.1.25)
  ATP + APS <=> ADP + 3-phosphoadenylylsulfate + H+ (rxn00361)
Adenylyl-sulfate reductase [thioredoxin] (EC 1.8.4.10)
  3-phosphoadenylylsulfate + trdrd <=> Adenosine 3-5-bisphosphate + H+ + Sulfite + trdox (rxn05239)
  APS + trdrd <=> AMP + H+ + Sulfite + trdox (rxn05256)
Phosphoadenylyl-sulfate reductase [thioredoxin] (EC 1.8.4.8)
  3-phosphoadenylylsulfate + trdrd <=> Adenosine 3-5-bisphosphate + H+ + Sulfite + trdox (rxn05239)
  APS + trdrd <=> AMP + H+ + Sulfite + trdox (rxn05256)
Sulfite reductase [NADPH] flavoprotein alpha-component (EC 1.8.1.2)
  3 NADPH + 3 H+ + Sulfite => 3 H2O + 3 NADP + H2S (rxn00623)
Sulfite reductase [NADPH] hemoprotein beta-component (EC 1.8.1.2)
  3 NADPH + 3 H+ + Sulfite => 3 H2O + 3 NADP + H2S (rxn00623)
Ferredoxin--sulfite reductase (EC 1.8.7.1)
  3 H2O + H2S + 3 Oxidizedferredoxin <=> 6 H+ + Sulfite + 3 Reducedferredoxin (rxn05902)
Ferredoxin--sulfite reductase, actinobacterial type (EC 1.8.7.1)
  3 H2O + H2S + 3 Oxidizedferredoxin <=> 6 H+ + Sulfite + 3 Reducedferredoxin (rxn05902)
Ferredoxin--sulfite reductase, bacillial type (EC 1.8.7.1)
  3 H2O + H2S + 3 Oxidizedferredoxin <=> 6 H+ + Sulfite + 3 Reducedferredoxin (rxn05902)
Ferredoxin--NADP(+) reductase (EC 1.18.1.2)
  NADP + H+ + Reducedferredoxin <=> NADPH + Oxidizedferredoxin (rxn05937)
Ferredoxin--NADP(+) reductase, actinobacterial (eukaryote-like) type (EC 1.18.1.2)
  NADP + H+ + Reducedferredoxin <=> NADPH + Oxidizedferredoxin (rxn05937)
Sulfate adenylyltransferase subunit 1 (EC 2.7.7.4)
  PPi + APS => ATP + Sulfate + H+ (rxn00379)
  H2O + ATP + GTP + Sulfate <=> Phosphate + PPi + GDP + APS (rxn09240)
Sulfate adenylyltransferase subunit 2 (EC 2.7.7.4)
  PPi + APS => ATP + Sulfate + H+ (rxn00379)
  H2O + ATP + GTP + Sulfate <=> Phosphate + PPi + GDP + APS (rxn09240)
Sulfate adenylyltransferase, dissimilatory-type (EC 2.7.7.4)
  PPi + APS => ATP + Sulfate + H+ (rxn00379)
Sulfate and thiosulfate binding protein CysP
  H2O [inside] + ATP [inside] + Sulfate [outside] => ADP [inside] + Phosphate [inside] + Sulfate [inside] + H+ [inside] (rxn05153)
  H2O [inside] + ATP [inside] + H2S2O3 [outside] => ADP [inside] + Phosphate [inside] + H+ [inside] + H2S2O3 [inside] (rxn05176)
Sulfate and thiosulfate import ATP-binding protein CysA (EC 3.6.3.25)
  H2O [inside] + ATP [inside] + Sulfate [outside] => ADP [inside] + Phosphate [inside] + Sulfate [inside] + H+ [inside] (rxn05153)
  H2O [inside] + ATP [inside] + H2S2O3 [outside] => ADP [inside] + Phosphate [inside] + H+ [inside] + H2S2O3 [inside] (rxn05176)
Sulfate transport system permease protein CysT
  H2O [inside] + ATP [inside] + Sulfate [outside] => ADP [inside] + Phosphate [inside] + Sulfate [inside] + H+ [inside] (rxn05153)
Sulfate transport system permease protein CysW
  H2O [inside] + ATP [inside] + Sulfate [outside] => ADP [inside] + Phosphate [inside] + Sulfate [inside] + H+ [inside] (rxn05153)
Sulfate transporter, CysZ-type
  H2O [inside] + ATP [inside] + Sulfate [outside] => ADP [inside] + Phosphate [inside] + Sulfate [inside] + H+ [inside] (rxn05153)
Sulfate permease, Pit-type
  Sulfate [outside] + H+ [outside] <=> Sulfate [inside] + H+ [inside] (rxn05651)
Adenylylsulfate reductase alpha-subunit (EC 1.8.99.2)
  APS + FADH2 => FAD + AMP + H+ + Sulfite (rxn11934)
Adenylylsulfate reductase beta-subunit (EC 1.8.99.2)
  APS + FADH2 => FAD + AMP + H+ + Sulfite (rxn11934)

Class: Sulfur Metabolism > Inorganic sulfur assimilation